macrophage stimulatory lipopeptide 2
Homo sapiens, Comparative Toxicogenomics Database, MeSH C106335

Macrophage stimulatory lipopeptide 2 results in increased expression of mRNA:
- CCL2, CXCL10, CXCL8, IL6, PTGS2, TLR10 (PMID 18096868)
- CXCL1, CXCL3, CXCL6, TNFAIP2, TYMP (PMID 18832182)

Macrophage stimulatory lipopeptide 2 results in increased secretion of protein:
- CCL2, CXCL10, CXCL8 (PMID 18096868)
- IL1B, TNF (PMID 30965051)
- CXCL1 (PMID 18832182)
- IL6 (PMID 20600219)

Macrophage stimulatory lipopeptide 2 results in increased phosphorylation of protein:
- MAPK1, MAPK3 (PMID 20600219)
- NFKBIA (PMID 30965051)

Interactions in context:
- [macrophage stimulatory lipopeptide 2 co-treated with nickel sulfate] results in increased expression of ANGPTL4 mRNA (PMID 18832182)
- [macrophage stimulatory lipopeptide 2 co-treated with nickel sulfate] results in increased expression of CCL2 mRNA (PMID 18832182)
- N-(2-cyclohexyloxy-4-nitrophenyl)methanesulfonamide inhibits the reaction [macrophage stimulatory lipopeptide 2 results in increased secretion of CCL2 protein] (PMID 18096868)
- HIF1A protein promotes the reaction [[macrophage stimulatory lipopeptide 2 co-treated with nickel sulfate] results in increased secretion of CXCL1 protein] (PMID 18832182)
- macrophage stimulatory lipopeptide 2 promotes the reaction [nickel sulfate results in increased expression of CXCL1 mRNA] (PMID 18832182)
- nickel sulfate promotes the reaction [macrophage stimulatory lipopeptide 2 results in increased expression of CXCL1 mRNA] (PMID 18832182)
- nickel sulfate promotes the reaction [macrophage stimulatory lipopeptide 2 results in increased secretion of CXCL1 protein] (PMID 18832182)
- PTGS2 protein promotes the reaction [[nickel sulfate co-treated with macrophage stimulatory lipopeptide 2] results in increased secretion of CXCL1 protein] (PMID 18832182)
- [macrophage stimulatory lipopeptide 2 co-treated with nickel sulfate] results in increased expression of CXCL10 mRNA (PMID 18832182)
- N-(2-cyclohexyloxy-4-nitrophenyl)methanesulfonamide inhibits the reaction [nickel sulfate inhibits the reaction [macrophage stimulatory lipopeptide 2 results in increased secretion of CXCL10 protein]] (PMID 18096868)
- nickel sulfate inhibits the reaction [macrophage stimulatory lipopeptide 2 results in increased expression of CXCL10 mRNA] (PMID 18096868, 18832182)
- nickel sulfate inhibits the reaction [macrophage stimulatory lipopeptide 2 results in increased secretion of CXCL10 protein] (PMID 18096868)
- macrophage stimulatory lipopeptide 2 promotes the reaction [nickel sulfate results in increased expression of CXCL3 mRNA] (PMID 18832182)
- nickel sulfate promotes the reaction [macrophage stimulatory lipopeptide 2 results in increased expression of CXCL3 mRNA] (PMID 18832182)
- HIF1A protein promotes the reaction [[macrophage stimulatory lipopeptide 2 co-treated with nickel sulfate] results in increased secretion of CXCL5 protein] (PMID 18832182)
- [nickel sulfate co-treated with macrophage stimulatory lipopeptide 2] results in increased expression of CXCL5 mRNA (PMID 18832182)
- [nickel sulfate co-treated with macrophage stimulatory lipopeptide 2] results in increased secretion of CXCL5 protein (PMID 18832182)
- PTGS2 protein promotes the reaction [[nickel sulfate co-treated with macrophage stimulatory lipopeptide 2] results in increased secretion of CXCL5 protein] (PMID 18832182)
- nickel sulfate promotes the reaction [macrophage stimulatory lipopeptide 2 results in increased expression of CXCL6 mRNA] (PMID 18832182)
- HIF1A protein promotes the reaction [[macrophage stimulatory lipopeptide 2 co-treated with nickel sulfate] results in increased secretion of CXCL8 protein] (PMID 18832182)
- [macrophage stimulatory lipopeptide 2 co-treated with nickel sulfate] results in increased expression of CXCL8 mRNA (PMID 18832182)
- N-(2-cyclohexyloxy-4-nitrophenyl)methanesulfonamide inhibits the reaction [nickel sulfate promotes the reaction [macrophage stimulatory lipopeptide 2 results in increased secretion of CXCL8 protein]] (PMID 18096868)
- nickel sulfate promotes the reaction [macrophage stimulatory lipopeptide 2 results in increased expression of CXCL8 mRNA] (PMID 18096868)
- nickel sulfate promotes the reaction [macrophage stimulatory lipopeptide 2 results in increased secretion of CXCL8 protein] (PMID 18096868)
- PTGS2 protein promotes the reaction [[nickel sulfate co-treated with macrophage stimulatory lipopeptide 2] results in increased secretion of CXCL8 protein] (PMID 18832182)
- sulforaphane inhibits the reaction [macrophage stimulatory lipopeptide 2 results in increased secretion of CXCL8 protein] (PMID 30965051)
- tin protoporphyrin IX inhibits the reaction [sulforaphane inhibits the reaction [macrophage stimulatory lipopeptide 2 results in increased secretion of CXCL8 protein]] (PMID 30965051)
- tricarbonyldichlororuthenium (II) dimer inhibits the reaction [macrophage stimulatory lipopeptide 2 results in increased secretion of CXCL8 protein] (PMID 30965051)
- [macrophage stimulatory lipopeptide 2 co-treated with nickel sulfate] results in increased expression of EFNA1 mRNA (PMID 18832182)
- [macrophage stimulatory lipopeptide 2 co-treated with nickel sulfate] results in increased expression of EFNA3 mRNA (PMID 18832182)
- HIF1A mRNA affects the reaction [[nickel sulfate co-treated with macrophage stimulatory lipopeptide 2] results in increased secretion of IL6 protein] (PMID 20600219)
- HIF1A protein promotes the reaction [[macrophage stimulatory lipopeptide 2 co-treated with nickel sulfate] results in increased expression of PTGS2 mRNA] (PMID 18832182)
- HIF1A protein promotes the reaction [[macrophage stimulatory lipopeptide 2 co-treated with nickel sulfate] results in increased expression of PTGS2 protein] (PMID 18832182)
- HIF1A protein promotes the reaction [[macrophage stimulatory lipopeptide 2 co-treated with nickel sulfate] results in increased secretion of VEGFA protein] (PMID 18832182)
- [macrophage stimulatory lipopeptide 2 co-treated with nickel sulfate] results in decreased expression of HIF1A mRNA (PMID 18832182)
- macrophage stimulatory lipopeptide 2 co-treated with [nickel sulfate results in increased expression of HIF1A protein] (PMID 18832182)
- [nickel sulfate co-treated with macrophage stimulatory lipopeptide 2] results in increased expression of HIF1A protein (PMID 20600219)
- [U 0126 co-treated with SB 203580] inhibits the reaction [[nickel sulfate co-treated with macrophage stimulatory lipopeptide 2] results in increased expression of HIF1A protein] (PMID 20600219)
- U 0126 inhibits the reaction [[nickel sulfate co-treated with macrophage stimulatory lipopeptide 2] results in increased expression of HIF1A protein] (PMID 20600219)
- sulforaphane inhibits the reaction [macrophage stimulatory lipopeptide 2 results in increased secretion of IL1B protein] (PMID 30965051)
- tin protoporphyrin IX inhibits the reaction [sulforaphane inhibits the reaction [macrophage stimulatory lipopeptide 2 results in increased secretion of IL1B protein]] (PMID 30965051)
- tricarbonyldichlororuthenium (II) dimer inhibits the reaction [macrophage stimulatory lipopeptide 2 results in increased secretion of IL1B protein] (PMID 30965051)
- 2-(2-amino-3-methoxyphenyl)-4H-1-benzopyran-4-one inhibits the reaction [[nickel sulfate co-treated with macrophage stimulatory lipopeptide 2] results in increased secretion of IL6 protein] (PMID 20600219)
- 2-(4-morpholinyl)-8-phenyl-4H-1-benzopyran-4-one inhibits the reaction [[nickel sulfate co-treated with macrophage stimulatory lipopeptide 2] results in increased secretion of IL6 protein] (PMID 20600219)
- [macrophage stimulatory lipopeptide 2 co-treated with nickel sulfate] results in increased expression of IL6 mRNA (PMID 18832182)
- [nickel sulfate co-treated with macrophage stimulatory lipopeptide 2] results in increased expression of IL6 mRNA (PMID 20600219)
- [nickel sulfate co-treated with macrophage stimulatory lipopeptide 2] results in increased secretion of IL6 protein (PMID 20600219)
- PTGS2 mRNA affects the reaction [[nickel sulfate co-treated with macrophage stimulatory lipopeptide 2] results in increased secretion of IL6 protein] (PMID 20600219)
- SB 203580 inhibits the reaction [[nickel sulfate co-treated with macrophage stimulatory lipopeptide 2] results in increased secretion of IL6 protein] (PMID 20600219)
- U 0126 inhibits the reaction [[nickel sulfate co-treated with macrophage stimulatory lipopeptide 2] results in increased secretion of IL6 protein] (PMID 20600219)
- [macrophage stimulatory lipopeptide 2 co-treated with nickel sulfate] results in increased expression of LEP mRNA (PMID 18832182)
- [nickel sulfate co-treated with macrophage stimulatory lipopeptide 2] results in increased phosphorylation of MAPK1 protein (PMID 20600219)
- [nickel sulfate co-treated with macrophage stimulatory lipopeptide 2] results in increased phosphorylation of MAPK3 protein (PMID 20600219)
- [macrophage stimulatory lipopeptide 2 co-treated with nickel sulfate] results in increased expression of PGF mRNA (PMID 18832182)
- [macrophage stimulatory lipopeptide 2 co-treated with nickel sulfate] results in decreased expression of PLAU mRNA (PMID 18832182)
- 2-(4-morpholinyl)-8-phenyl-4H-1-benzopyran-4-one inhibits the reaction [[nickel sulfate co-treated with macrophage stimulatory lipopeptide 2] results in increased expression of PTGS2 protein] (PMID 20600219)
- [nickel sulfate co-treated with macrophage stimulatory lipopeptide 2] results in increased expression of PTGS2 protein (PMID 18832182, 20600219)
- nickel sulfate promotes the reaction [macrophage stimulatory lipopeptide 2 results in increased expression of PTGS2 mRNA] (PMID 18096868)
- PTGS2 protein promotes the reaction [[nickel sulfate co-treated with macrophage stimulatory lipopeptide 2] results in increased secretion of VEGFA protein] (PMID 18832182)
- SB 203580 inhibits the reaction [[nickel sulfate co-treated with macrophage stimulatory lipopeptide 2] results in increased expression of PTGS2 protein] (PMID 20600219)
- U 0126 inhibits the reaction [[nickel sulfate co-treated with macrophage stimulatory lipopeptide 2] results in increased expression of PTGS2 protein] (PMID 20600219)
- [macrophage stimulatory lipopeptide 2 co-treated with nickel sulfate] results in decreased expression of S1PR1 mRNA (PMID 18832182)
- [macrophage stimulatory lipopeptide 2 co-treated with nickel sulfate] results in increased expression of SPHK1 mRNA (PMID 18832182)
- [macrophage stimulatory lipopeptide 2 co-treated with nickel sulfate] results in increased expression of THBS2 mRNA (PMID 18832182)
- sulforaphane inhibits the reaction [macrophage stimulatory lipopeptide 2 results in increased secretion of TNF protein] (PMID 30965051)
- tin protoporphyrin IX inhibits the reaction [sulforaphane inhibits the reaction [macrophage stimulatory lipopeptide 2 results in increased secretion of TNF protein]] (PMID 30965051)
- tricarbonyldichlororuthenium (II) dimer inhibits the reaction [macrophage stimulatory lipopeptide 2 results in increased secretion of TNF protein] (PMID 30965051)
- [macrophage stimulatory lipopeptide 2 co-treated with nickel sulfate] results in decreased expression of TYMP mRNA (PMID 18832182)
- [macrophage stimulatory lipopeptide 2 co-treated with nickel sulfate] results in increased expression of VEGFA mRNA (PMID 18832182)
- macrophage stimulatory lipopeptide 2 promotes the reaction [nickel sulfate results in increased secretion of VEGFA protein] (PMID 18832182)
